yntF-ydfK
Escherichia coli K-12 MG1655, RegulonDB 14.5

Location: 1632890-1633305, forward strand
Promoter sequences: the transcription start is the capital letter

Genes in order:
1. ynfT (b4748): Qin prophage; protein YnfT
2. ydfK (b1544): Qin prophage; cold shock protein YdfK

Transcription units:
- ynfT, ydfK, from promoter ynfTp, start -167 from ynfT, sequence aaaactgttatctatgtatacttttaaacccaatccgtgtagagtctctacataagatagTttgcagttgccgcttcagct. Weak evidence.
